Candidate Homo sapiens genes, from OCR of the figure and alias matching: NAMPT, NMNAT1, TET3, NMNAT2, NMNAT3, GLS2, AHCY, MAT2A, MAT1A, MTHFR, CIT

Caption: The role of the methionine cycle, glutaminase pathway, and NAD+ salvage pathway in regulating nuclear metabolic fluxes and epigenomic landscape The nuclear biosynthesis of key metabolites - including S-adenosylmethionine (SAM), the principal methyl group donor for DNA and histone methylation; alpha-ketoglutarate (αKG), a critical cofactor for TET enzymes involved in DNA demethylation; and nicotinamide adenine dinucleotide (NAD+), the essential cofactor for sirtuin-mediated histone deacetylation - directly affects epigenetic dynamics. The new insights into the nuclear localization of the enzymes involved in these biochemical reactions highlight a tight interplay between metabolism and gene expression. Abbreviations: HDAC – Histone deacetylases; Ac – Acetyl group; TET3 – Ten Eleven Translocation 3; Me – Methyl group; MT – Methyltransferase; SAH – S-Adenosylhomocysteine; AHCY – Adenosylhomocysteinase; HCY – Homocysteine; SAM- S-Adenosylmethionine; MAT – Methionine adenosyltransferase; MET – Methionine; ATP – Adenosine triphosphate; MS – methionine synthase; THF – Tetrahydrofolate; SER – Serine; GLY – Glycine; 5,10-CH2-THF – 5,10 methylenetetrahydrofolate; 5-CH3-THF – 5-methyltetrahydrofolate; MTHFR - Methylenetetrahydrofolate reductase; GLN – Glutamine; GLS – Glutaminase; L-GLU – Glutamate; GDH – Glutamate dehydrogenase; OXA – Oxaloacetate; CIT – Citrate; α-KG – α-ketoglutarate; NAD+ – Nicotinamide adenine dinucleotide; NAM – Nicotinamide; NMN – Nicotinamide mononucleotide; NAMPT – Nicotinamide phosphoribosyltransferase; NMNAT – Nicotinamide mononucleotide adenylyltransferase
Paper: Nuclear functional role of metabolic enzymes and related metabolites: Focus on gene expression regulation. Simona Todisco, et al. Mol Metab. 2025 Oct;100(NA). PMC12396306, F3
Pathway figure: Nuclear functional role of metabolic enzymes and related metabolites: Focus on gene expression regulation
